Pathway figure: The causes of polycythemia in Saudi Arabia
Paper: A narrative review of the prevalence of polycythemia and its associated risk factors in Saudi Arabia. Tareg M. Belali, et al. Medicine (Baltimore). 2025 Jun 27;104(26). PMC12212794, F1
Automatic matches of the figure's words to Homo sapiens gene names (unchecked): EPO, TIMP1, EPX, RN7SL263P, SOAT1, STAT1, STAT2, STAT3, STAT4, STAT6, STAT5A, STAT5B, JAK2, IK, DYRK3

Caption: Summary of the causes of polycythemia in Saudi Arabia. High altitude and smoking induce hypoxia that triggers the production of erythropoietin which leads to an increase in RBCs mass. Neonatal polycythemia, neonates born in high-altitude areas, post transplants and genetic mutations of the JAK2 gene are also among the reported causes of polycythemia among Saudis. JAK-STAT signaling pathway, where cytokine binding activates JAK, leading to STAT activation, nuclear translocation, and gene expression. JAK2 mutations, such as V617F, cause persistent pathway activation, resulting in excessive red blood cell production and increased polycythemia risk. V617F = Valine-to-Phenylalanine Substitution at Codon 617
